MYCNUT (Homo sapiens): relations recorded in Comparative Toxicogenomics Database

MYCNUT is affected by aflatoxin B1 [PMID 30157460].